4-O-acetyl-UDP-N-acetylglucosamine (cpd31539) in ModelSEED biochemistry

formula C19H27N3O18P2, charge -2, mass 647.379; SMILES CC(=O)N[C@H]1[C@@H](OP(=O)([O-])OP(=O)([O-])OC[C@H]2O[C@@H](n3ccc(=O)[nH]c3=O)[C@H](O)[C@@H]2O)O[C@H](CO)[C@@H](OC(C)=O)[C@@H]1O; InChIKey HUKFELOODZKUKI-FOLUKEIKSA-L

MetaCyc CPD-16879

Formed in:
- Acetyl-CoA + UDP-N-acetylglucosamine <=> CoA + 4-O-acetyl-UDP-N-acetylglucosamine (rxn45164)
Consumed in:
- H2O + 4-O-acetyl-UDP-N-acetylglucosamine => UDP + H+ + 4-O-acetyl-N-acetylmannosamine (rxn46780)